SLX4 (SGD:S000004125)
Organism: Saccharomyces cerevisiae S288C
Type: Gene Ontology causal activity model

Annotated activities:
- SLX4 has 5'-flap endonuclease activity [direct assay: PMID 12832395]
- SLX4 acts in regulation of DNA damage checkpoint [mutant phenotype: PMID 26490958]
- SLX4 acts in DNA replication [mutant phenotype: PMID 12228808]
- SLX4 acts in double-strand break repair via single-strand annealing, removal of nonhomologous ends [mutant phenotype: PMID 18471978]
- SLX4 acts in double-strand break repair via break-induced replication [genetic interaction: PMID 23071463]
- SLX4 acts in DNA-templated DNA replication [genetic interaction: PMID 12832395]
- SLX4 acts in regulation of DNA double-strand break processing [mutant phenotype: PMID 26490958]
- SLX4 acts in DNA damage response [genetic interaction: PMID 11139495]
- SLX4 acts in interstrand cross-link repair [genetic interaction: PMID 22912599]
- SLX4 acts in regulation of meiotic DNA double-strand break formation involved in reciprocal meiotic recombination [mutant phenotype: PMID 27172214]
Other statements:
- SLX4 (located in nucleus) [mutant phenotype: PMID 12228808]
- SLX4 (part of Slx1-Slx4 complex) [physical interaction: PMID 12832395]